Organism: Bos taurus
Source: PhosphoSitePlus kinase-substrate dataset
Notation: residue and position, then seven residues on each side, with modifiable residues in lower case

Substrates (1):
- SYN1 (synapsin I): S9 NYLRRRLsDSNFMAN in Synapsin_N (in vitro, rat kinase)

Kinase: Camk1 (calcium/calmodulin dependent protein kinase I)
